Regulator: L3MBTL2
Type: protein
Organism: Homo sapiens
Identifier: Q969R5
Protein name: Lethal(3)malignant brain tumor-like protein 2

Targets:
1. L3MBTL2 up-regulates the activity of MDC1 by binding. PMID 31225475
2. L3MBTL2 down-regulates the quantity of RNF168 by binding. PMID 31225475